Reaction: Gly Gln (MNXM1370108) [side 1] = Gly Gln (MNXM1370108) [side 2]
Mass and charge balanced. Transport between compartments.
Compounds:
- Gly Gln (MNXM1370108; biggM:gly_gln__L)

The same reaction in each source database:
- BiGG: Gly Gln C7H13N3O4 [model boundary] = Gly Gln C7H13N3O4 [extracellular]

Names: Gly Gln exchange

Source identifiers: BiGG EX_gly_gln__L_e
MetaNetX MNXR142988
